Possible Homo sapiens genes, matched automatically to the figure's text: CDC42, MT-CO2, CASP9, BAD

Caption: VEGF pathway obtained from the ShinyGo database indicating genes regulated by phytoconstituents of W. somnifera
Paper: Network pharmacology and in-silico studies for molecular mechanisms of analgesic, anti-inflammatory and anti-arthritic effects of Withania somnifera (L.) Dunal phytoconstituents. Mukul S. Tambe, et al. J Ayurveda Integr Med. 2025;16(4). PMC12268575, F5
Pathway figure: VEGF pathway obtained from the ShinyGo database indicating genes regulated by phytoconstituents of W
